pyruvate oxidation pathway (PYRUVOX-PWY)

Organism: Pseudomonas aeruginosa PAO1
Source: PAMDB

Proteins:
Pyruvate dehydrogenase [cytochrome] (poxB, PA5297); Acetate kinase (ackA, PA0836)

Metabolites:
ATP; ADP; Water; phosphate; coenzyme A; Carbon dioxide; acetate; acetyl-CoA; pyruvate; acetyl phosphate